Complex: PPP2R1A-PPP2R3B complex
Species: Homo sapiens
Database: CORUM
Functions: protein dephosphorylation; protein serine/threonine phosphatase complex
Cell line: in vitro
Purification: molecular sieving; x-ray crystallography
Reference: PMID 25007185

Subunits (2):
- PPP2R1A (protein phosphatase 2 scaffold subunit Aalpha): Serine/threonine-protein phosphatase 2A 65 kDa regulatory subunit A alpha isoform
- PPP2R3B (protein phosphatase 2 regulatory subunit B''beta): Serine/threonine-protein phosphatase 2A regulatory subunit B'' subunit beta
